Left side:
- 3-O-{alpha-L-Rha-(1->3)-[beta-D-Gal-(1->2)]-beta-D-GlcA}-quillaic acid beta-D-Xyl-(1->4)-alpha-L-Rha-(1->2)-beta-D-Fuc ester [3-O-{α-L-Rha-(1→3)-[β-D-Gal-(1→2)]-β-D-GlcA}-quillaic acid β-D-Xyl-(1→4)-α-L-Rha-(1→2)-β-D-Fuc ester(1−)]: CHEBI:234179; formula C65H101O32, charge -1; SMILES C[C@@H]1O[C@@H](O[C@H]2[C@H](O)[C@@H](C(=O)[O-])O[C@@H](O[C@H]3CC[C@]4(C)[C@H]5CC=C6[C@@H]7CC(C)(C)CC[C@]7(C(=O)O[C@@H]7O[C@H](C)[C@H](O)[C@H](O)[C@H]7O[C@@H]7O[C@@H](C)[C@H](O[C@@H]8OC[C@@H](O)[C@H](O)[C@H]8O)[C@@H](O)[C@H]7O)[C@H](O)C[C@@]6(C)[C@]5(C)CC[C@H]4[C@]3(C)C=O)[C@@H]2O[C@@H]2O[C@H](CO)[C@H](O)[C@H](O)[C@H]2O)[C@H](O)[C@H](O)[C@H]1O
- UDP-alpha-D-xylose [UDP-α-D-xylose(2−)]: CHEBI:57632; formula C14H20N2O16P2, charge -2; SMILES O=c1ccn([C@@H]2O[C@H](COP(=O)([O-])OP(=O)([O-])O[C@H]3OC[C@@H](O)[C@H](O)[C@H]3O)[C@@H](O)[C@H]2O)c(=O)[nH]1
Right side:
- 3-O-{alpha-L-Rha-(1->3)-[beta-D-Gal-(1->2)]-beta-D-GlcA}-quillaic acid beta-D-Xyl-(1->3)-beta-D-Xyl-(1->4)-alpha-L-Rha-(1->2)-beta-D-Fuc ester [3-O-{α-L-Rha-(1→3)-[β-D-Gal-(1→2)]-β-D-GlcA}-quillaic acid β-D-Xyl-(1→3)-β-D-Xyl-(1→4)-α-L-Rha-(1→2)-β-D-Fuc ester(1−)]: CHEBI:234178; formula C70H109O36, charge -1; SMILES C[C@@H]1O[C@@H](O[C@H]2[C@H](O)[C@@H](C(=O)[O-])O[C@@H](O[C@H]3CC[C@]4(C)[C@H]5CC=C6[C@@H]7CC(C)(C)CC[C@]7(C(=O)O[C@@H]7O[C@H](C)[C@H](O)[C@H](O)[C@H]7O[C@@H]7O[C@@H](C)[C@H](O[C@@H]8OC[C@@H](O)[C@H](O[C@@H]9OC[C@@H](O)[C@H](O)[C@H]9O)[C@H]8O)[C@@H](O)[C@H]7O)[C@H](O)C[C@@]6(C)[C@]5(C)CC[C@H]4[C@]3(C)C=O)[C@@H]2O[C@@H]2O[C@H](CO)[C@H](O)[C@H](O)[C@H]2O)[C@H](O)[C@H](O)[C@H]1O
- UDP [UDP(3−)]: CHEBI:58223; formula C9H11N2O12P2, charge -3; SMILES O=c1ccn([C@@H]2O[C@H](COP(=O)([O-])OP(=O)([O-])[O-])[C@@H](O)[C@H]2O)c(=O)[nH]1
- H(+) [hydron]: CHEBI:15378; formula H, charge 1; SMILES [H+]
Reaction SMILES (left to right): [H][C@]12CC=C3[C@]4([H])CC(C)(C)CC[C@]4(C(=O)O[C@@H]4O[C@H](C)[C@H](O)[C@H](O)[C@H]4O[C@@H]4O[C@@H](C)[C@H](O[C@@H]5OC[C@@H](O)[C@H](O)[C@H]5O)[C@@H](O)[C@H]4O)[C@H](O)C[C@@]3(C)[C@]1(C)CC[C@]1([H])[C@]2(C)CC[C@H](O[C@@H]2O[C@H](C(=O)[O-])[C@@H](O)[C@H](O[C@@H]3O[C@@H](C)[C@H](O)[C@@H](O)[C@H]3O)[C@H]2O[C@@H]2O[C@H](CO)[C@H](O)[C@H](O)[C@H]2O)[C@@]1(C)C=O.O=C1C=CN([C@@H]2O[C@H](COP(=O)([O-])OP(=O)([O-])O[C@H]3OC[C@@H](O)[C@H](O)[C@H]3O)[C@@H](O)[C@H]2O)C(=O)N1>>[H][C@]12CC=C3[C@]4([H])CC(C)(C)CC[C@]4(C(=O)O[C@@H]4O[C@H](C)[C@H](O)[C@H](O)[C@H]4O[C@@H]4O[C@@H](C)[C@H](O[C@@H]5OC[C@@H](O)[C@H](O[C@@H]6OC[C@@H](O)[C@H](O)[C@H]6O)[C@H]5O)[C@@H](O)[C@H]4O)[C@H](O)C[C@@]3(C)[C@]1(C)CC[C@]1([H])[C@]2(C)CC[C@H](O[C@@H]2O[C@H](C(=O)[O-])[C@@H](O)[C@H](O[C@@H]3O[C@@H](C)[C@H](O)[C@@H](O)[C@H]3O)[C@H]2O[C@@H]2O[C@H](CO)[C@H](O)[C@H](O)[C@H]2O)[C@@]1(C)C=O.O=C1C=CN([C@@H]2O[C@H](COP(=O)([O-])OP(=O)([O-])[O-])[C@@H](O)[C@H]2O)C(=O)N1.[H+]
Status: approved, chemically balanced.

Literature: PMID:36952412

These participants make up RHEA:85119: 3-O-{alpha-L-Rha-(1->3)-[beta-D-Gal-(1->2)]-beta-D-GlcA}-quillaic acid beta-D-Xyl-(1->4)-alpha-L-Rha-(1->2)-beta-D-Fuc ester + UDP-alpha-D-xylose = 3-O-{alpha-L-Rha-(1->3)-[beta-D-Gal-(1->2)]-beta-D-GlcA}-quillaic acid beta-D-Xyl-(1->3)-beta-D-Xyl-(1->4)-alpha-L-Rha-(1->2)-beta-D-Fuc ester + UDP + H(+)
Cross-references: KEGG R13164
